RPS11
Organism: Homo sapiens

Complexes listed under this subunit:
1. BUD23, RPS27, RPS9, RPS3A, RPS7, RPS8, RPS15A, RPS14, RPS23, RPS13, RPS11, RPS4X, RPS6, RPS24, FAU, TSR1, RRP12, UTP14A, PNO1, SLX9, TRMT112, DIMT1 [PDB; PDB:7wts]
2. EIF3J, RPS17, RPSA, RPS2, EIF1, RPS27, RPS9, EIF1AX, RPS3A, RPS7, RPS8, RPS15A, RPS14, RPS23, RPS13, RPS11, RPS4X, RPS6, RPS24, RPS26, FAU, RPL41, RPS21, EIF3C [PDB; PDB:6ybw]
3. BUD23, RPS17, RPS19, RPS27, RPS9, RPS5, RPS3A, RPS7, RPS8, RPS15A, RPS16, RPS14, RPS23, RPS18, RPS13, RPS11, RPS4X, RPS6, RPS15, RPS24, RPS25, RPS28, FAU, BYSL, TSR1, LTV1, PNO1, TRMT112 [PDB; PDB:6g4w]
4. RPS17, RPSA, RPS2, RPS19, RPS27, RPS9, RPS5, RPS3A, RPS7, RPS8, RPS15A, RPS16, RPS14, RPS23, RPS18, RPS13, RPS11, RPS4X, RPS6, RPS15, RPS24, RPS25, RPS28, FAU, RPS21, BYSL, TSR1, LTV1, PNO1, NOB1 [PDB; PDB:6g4s]
5. HT_SC_Cluster27: EIF3CL, DDX3X, DDX3Y, EIF1B, EIF5B, EIF3G, EIF3J, RPS4Y1, CYLC1, EIF2S3, EIF1, EIF5, EIF3B, ABCE1, RPS7, RPS8, RPS11, RPS4X, EIF3I, CYLC2, SAFB2, EIF3A, SAFB, RPS4Y2, EIF3C, DDX4, SLTM [Compleat]
6. RPS17, RPSA, RPS2, RPS3, RPS12, RPS19, EIF2D, RPS27, RPS9, RPS5, RPS10, RPS20, RPS3A, RPS7, RPS8, RPS15A, RPS16, RPS14, RPS23, RPS18, RPS29, RPS13, RPS11, RPS4X, RPS6, RPS15, RPS24, RPS25, RPS26, RPS28, FAU, RPL41, RPS21, RACK1, Q5RKT7 [PDB; PDB:5oa3]
7. E9PR30 x6, DENR x6, RPS17 x6, RPSA x6, RPS2 x6, RPS3 x6, RPS12 x6, RPS19 x6, RPS27 x6, RPS9 x6, RPS5 x6, RPS10 x6, RPS20 x6, RPS3A x6, RPS7 x6, RPS8 x6, RPS15A x6, RPS16 x6, RPS14 x6, RPS23 x6, RPS18 x6, RPS29 x6, RPS13 x6, RPS11 x6, RPS4X x6, RPS6 x6, RPS15 x6, RPS24 x6, RPS25 x6, RPS26 x6, RPS28 x6, RPL41 x6, RPS21 x6, RACK1 x6, Q5RKT7 x6, MCTS1 x6 [PDB; PDB:5vyc]
8. HT_SC_Cluster5: FBLL1, MPHOSPH10, NOP56, WDR46, DHX15, UTP20, RSL1D1, RPS17, TOP2A, FBL, RPS4Y1, RPS9, RPS10, CSNK1A1, CSNK1D, CSNK1E, RPS7, RPS8, RPS15A, RPS18, RPS13, RPS11, RPS4X, RPS24, RPS28, RACK1, NOP14, SRSF2, TOP2B, KRR1, BYSL, BMS1, PWP2, ELAVL1, TSR1, RRP12, LARP1B, LARP1, DHX37, CSNK1A1L, KRI1, WDR31, RPS4Y2, DQX1, TFB1M, EMG1, UTP4, LTV1, PYM1, NOL10, NOC4L, RIOK2, EIF2A, NAT10, HEATR1, NOL6, PNO1, DCAF13, IMP3, DDX18, AATF, UTP6, MYEF2, NOB1, DIMT1, WDR3, DRG1, NOP58 [Compleat]